# Acetylcholine chloride (JP18/USP/INN)
KEGG drug D00999
Also called: Miochol (TN)

## Properties
* Formula: C7H16NO2. Cl
* Exact mass: 181.0870
* Mol weight: 181.66

## Efficacy
* Miotic, Vasodilator (peripheral), Cholinergic receptor agonist

## Pathways of the targets
* Calcium signaling pathway (hsa04020)
* Neuroactive ligand-receptor interaction (hsa04080)
* Cholinergic synapse (hsa04725)
* Salivary secretion (hsa04970)
* Gastric acid secretion (hsa04971)

## Metabolism
* Enzyme: ACHE

## Class
* Cardiovascular agent
* DG01532  Nicotinic cholinergic receptor agonist
* Neuropsychiatric agent
* DG01490  Muscarinic cholinergic receptor agonist
* Ophthalmic agent
* DG03201  Intraocular pressure lowering agent
* Metabolizing enzyme substrate
* DG02974  ACHE substrate

## Classification
* Anatomical Therapeutic Chemical (ATC) classification > S SENSORY ORGANS > S01 OPHTHALMOLOGICALS > S01E ANTIGLAUCOMA PREPARATIONS AND MIOTICS > S01EB Parasympathomimetics > S01EB09 Acetylcholine
* Therapeutic category of drugs in Japan > 1  Agents affecting nervous system and sensory organs > 12  Agents affecting peripheral nervous system > 123  Autonomic nervous system agents > 1232  Acetylcholines
* Therapeutic category of drugs in Japan > 7  Agents not mainly for therapeutic purpose > 72  Intracorporeal diagnostic agents > 722  Various function testing reagents > 7222  Diagnostic reagents for circulatory function
* Drug groups > Cardiovascular agent > DG01532  Nicotinic cholinergic receptor agonist > DG01133  Acetylcholine
* Drug groups > Neuropsychiatric agent > DG01490  Muscarinic cholinergic receptor agonist > DG01133  Acetylcholine
* Drug groups > Ophthalmic agent > DG03201  Intraocular pressure lowering agent > DG01133  Acetylcholine
* Drug groups > Metabolizing enzyme substrate > DG02974  ACHE substrate > DG01133  Acetylcholine
* Drug classes > Ophthalmic agent > DG03201  Intraocular pressure lowering agent
* Target-based classification of drugs > G Protein-coupled receptors > Rhodopsin family > Acetylcholine (muscarinic) > CHRM
* Target-based classification of drugs > Ion channels > Ligand-gated ion channels > Acetylcholine (nicotinic) > CHRN
* Drugs listed in the Japanese Pharmacopoeia > Chemicals
* Drug metabolizing enzymes and transporters [br08309.html] > Drug metabolizing enzymes

## Comment
* Quaternary ammonium compound
* Same as: C08201
* Therapeutic category: 1232 7222
* ATC code: S01EB09
* Chemical structure group: DG01133
* Product (DG01133): D00999<JP/US>

## Cross-references
* CAS: 60-31-1
* PubChem: 7848062
* LigandBox: D00999
* NIKKAJI: J231.275A
